N-acetylputrescine
Salmo salar, Comparative Toxicogenomics Database, MeSH C026212

Effects on cell and tissue processes:
- [Dichlorodiphenyl Dichloroethylene affects regulation of cellular amino acid metabolic process] which results in increased abundance of N-acetylputrescine, in Hepatocytes, Cells, Cultured (PMID 29148584)
